Reaction class: C1b-C4a:N1d+*-*+O4a:C1c-C1c
KEGG reaction class RC03505 (atom-type changes at the reaction centre, the different atoms and the matched atoms)

## Substrate-product pairs
  L-Carnitine / (3R)-3-Hydroxy-4-oxobutanoate

## Reactions
  L-Carnitine + NADH + H+ + Oxygen <=> (3R)-3-Hydroxy-4-oxobutanoate + Trimethylamine + NAD+ + H2O (R11875)
  L-Carnitine + NADPH + H+ + Oxygen <=> (3R)-3-Hydroxy-4-oxobutanoate + Trimethylamine + NADP+ + H2O (R11911)
